Relations of Homo sapiens OR2W5P in Comparative Toxicogenomics Database, through Pathway Commons
Pathway Commons computed the links between genes from records about chemicals. Many just mean that two genes share a chemical or a treatment in the cited papers.

OR2W5P is affected by CGP 52608 [PMID 28238834]; aflatoxin B1 [PMID 27153756]; benzo[a]pyrene [PMID 27901495].
OR2W5P is in a complex with RORA.